Ortholog: kallikrein 6
KEGG ortholog K08667
Symbol: KLK6, PRSS9
EC: 3.4.21.-

Functional classification:
- KEGG Orthology (KO) > Brite Hierarchies > Protein families: metabolism > Peptidases and inhibitors
- Peptidases and inhibitors > Serine peptidases > Family S1: chymotrypsin family

Genes in model organisms:
- Homo sapiens (human): KLK6
- Mus musculus (house mouse): Klk6
- Rattus norvegicus (rat): Klk6

References:
- Scarisbrick IA et al. Dynamic role of kallikrein 6 in traumatic spinal cord injury. Eur J Neurosci 24:1457-69 (2006) doi:10.1111/j.1460-9568.2006.05021.x
- Angelo PF et al. Substrate specificity of human kallikrein 6: salt and glycosaminoglycan activation effects. J Biol Chem 281:3116-26 (2006) doi:10.1074/jbc.M510096200
- Bernett MJ et al. Crystal structure and biochemical characterization of human kallikrein 6 reveals that a trypsin-like kallikrein is expressed in the central nervous system. J Biol Chem 277:24562-70 (2002) doi:10.1074/jbc.M202392200
